MNXR104193: Chondroitin 6-sulfotransferase, Golgi apparatus

Reaction: 2 adenosine 3',5'-bisphosphate + Chondroitin sulfate C (GalNAc6S-GlcA) and D (GlcNAc6S-GlcA2S), precursor 1 = 2 3'-phosphoadenylyl sulfate + Chondroitin sulfate precursor (GalNAc-GlcA-(Gal)2-Xyl-L-Ser (protein))
Not balanced or not checked.
Compounds:
- adenosine 3',5'-bisphosphate (MNXM1103458; chebi:58343), C10H11N5O10P2, charge -4, SMILES NC1=NC=NC2=C1N=CN2[C@@H]1O[C@H](COP(=O)([O-])[O-])[C@@H](OP(=O)([O-])[O-])[C@H]1O
- Chondroitin sulfate C (GalNAc6S-GlcA) and D (GlcNAc6S-GlcA2S), precursor 1 (MNXM147064; biggM:cs_c_d_e_pre1)
- 3'-phosphoadenylyl sulfate (MNXM1104555; chebi:58339), C10H11N5O13P2S, charge -4, SMILES NC1=NC=NC2=C1N=CN2[C@@H]1O[C@H](COP(=O)([O-])OS(=O)(=O)[O-])[C@@H](OP(=O)([O-])[O-])[C@H]1O
- Chondroitin sulfate precursor (GalNAc-GlcA-(Gal)2-Xyl-L-Ser (protein)) (MNXM8416; biggM:cs_pre)

The same reaction in each source database:
- BiGG S6T19g (Chondroitin 6-sulfotransferase, Golgi apparatus): 2 H+ + Chondroitin sulfate C (GalNAc6S-GlcA) and D (GlcNAc6S-GlcA2S), precursor 1 + 2 Adenosine 3',5'-bisphosphate = Chondroitin sulfate precursor (GalNAc-GlcA-(Gal)2-Xyl-L-Ser (protein)) + 2 3'-Phosphoadenylyl sulfate
